Automatic matches of the figure's words to Homo sapiens gene names (unchecked): CDK2, MYOD1, TP63, CDK4, MAPK14, CSNK2A1, HDAC3, MAPK1, PPARGC1A, AKT1, MAPK3, NFE2L2, HNF4A, HIPK2, ESR1, FOXA2, SUMO1, PPARGC1B, NR0B2
Automatic matches of the figure's words to Mus musculus gene names (unchecked): Cdk2, Myod1, Cdk4, Mapk14, Csnk2a1, Hdac3, Mapk1, Ppargc1a, Akt1, Mapk3, Nfe2l2, Hnf4a, Hipk2, Esr1, Foxa2, Sumo1, Ppargc1b, Nr0b2

Caption: Derived minimal-molecular pathway based on the connectivity of top-ranked Transcription Factors (Green), Protein Kinases (Red), and Lipodystrophy genes (Blue).
Paper: Whole transcriptome RNA-seq reveals key regulatory factors involved in type 2 diabetes pathology in peripheral fat of Asian Indians. Aditya Saxena, et al. Sci Rep. 2021;11:10632. PMC8137704, F4
Pathway figure: Whole transcriptome RNA-seq reveals key regulatory factors involved in type 2 diabetes pathology in peripheral fat of Asian Indians
